Caption: The scheme of hepatic metabolic activation of retronecine-, heliotridine-, and otonecine-type PAs to form dehydropyrrolizidine alkaloids (DHPAs), which either bind with glutathione as a detoxification pathway, or interact with proteins to generate pyrrole-protein adducts, leading to liver damage.
Paper: Liquorice Extract and 18β-Glycyrrhetinic Acid Protect Against Experimental Pyrrolizidine Alkaloid-Induced Hepatotoxicity in Rats Through Inhibiting Cytochrome P450-Mediated Metabolic Activation. Zhangting Wang, et al. Front Pharmacol. 2022;13:850859. PMC8966664, F1
Pathway figure: Liquorice Extract and 18Beta-Glycyrrhetinic Acid Protect Against Experimental Pyrrolizidine Alkaloid-Induced Hepatotoxicity in Rats Through Inhibiting Cytochrome P450-Mediated Metabolic Activation
